Equation: (20S)-protopanaxadiol + reduced [NADPH--hemoprotein reductase] + O2 = (20S)-protopanaxatriol + oxidized [NADPH--hemoprotein reductase] + H2O + H(+)
Left side:
- (20S)-protopanaxadiol: CHEBI:75950; formula C30H52O3, charge 0; SMILES CC(C)=CCC[C@](C)(O)[C@H]1CC[C@]2(C)[C@@H]1[C@H](O)C[C@@H]1[C@@]3(C)CC[C@H](O)C(C)(C)[C@@H]3CC[C@]12C
- reduced [NADPH--hemoprotein reductase]: GENERIC:11964; reactive part FMNH2 (CHEBI:57618)
- O2 [dioxygen]: CHEBI:15379; formula O2, charge 0; SMILES O=O
Right side:
- (20S)-protopanaxatriol [protopanaxatriol]: CHEBI:75951; formula C30H52O4, charge 0; SMILES CC(C)=CCC[C@](C)(O)[C@H]1CC[C@]2(C)[C@@H]1[C@H](O)C[C@@H]1[C@@]3(C)CC[C@H](O)C(C)(C)[C@@H]3[C@@H](O)C[C@]12C
- oxidized [NADPH--hemoprotein reductase]: GENERIC:11965; reactive part FMN (CHEBI:58210)
- H2O [water]: CHEBI:15377; formula H2O, charge 0; SMILES O
- H(+) [hydron]: CHEBI:15378; formula H, charge 1; SMILES [H+]
Reaction SMILES (left to right): [H][C@]12C[C@@H](O)[C@]3([H])[C@@]([H])([C@@](C)(O)CCC=C(C)C)CC[C@@]3(C)[C@]1(C)CC[C@@]1([H])C(C)(C)[C@@H](O)CC[C@]21C.CC1=C(C)C=C2C(=C1)NC1=C(NC(=O)NC1=O)N2C[C@H](O)[C@H](O)[C@H](O)COP(=O)([O-])[O-].O=O>>[H][C@]12C[C@@H](O)[C@]3([H])[C@@]([H])([C@@](C)(O)CCC=C(C)C)CC[C@@]3(C)[C@]1(C)C[C@H](O)[C@@]1([H])C(C)(C)[C@@H](O)CC[C@]21C.CC1=C(C)C=C2C(=C1)/N=C1/C(=O)[N-]C(=O)N=C1N2C[C@H](O)[C@H](O)[C@H](O)COP(=O)([O-])[O-].[H]O[H].[H+]
Status: approved, chemically balanced.

Enzymes curated in Swiss-Prot (1 proteins, 1 organisms):
- Panax ginseng (Korean ginseng): CYP716A53v2 (I7CT85; experimental; PMID:22875608)

Literature: PMID:18351680, PMID:22875608

Enzyme classification: EC 1.14.14.121, protopanaxadiol 6-hydroxylase
Gene Ontology function: GO:0102557 protopanaxadiol 6-hydroxylase activity
Cross-references: MetaCyc RXN-14978; KEGG R10591
Rhea entry RHEA:22272.
